RPL37A (SGD:S000004175)
Organism: Saccharomyces cerevisiae S288C
Type: Gene Ontology causal activity model

Annotated activities:
- RPL37A acts in cytoplasmic translation [curator inference: PMID 11983894]
- RPL37A acts in cleavage in ITS2 between 5.8S rRNA and LSU-rRNA of tricistronic rRNA transcript (SSU-rRNA, 5.8S rRNA, LSU-rRNA) [genetic interaction: PMID 23268442]
- RPL37A has structural constituent of ribosome [curator inference: PMID 11983894]
- RPL37A has zinc ion binding [automatically integrated combinatorial: PMID 30358795]
Other statements:
- RPL37A (part of cytosolic large ribosomal subunit) [direct assay: PMID 11983894]
- RPL37A (part of preribosome, large subunit precursor) [direct assay: PMID 23268442]